Organism: Homo sapiens

Complexes listed under this subunit:
1. [this subunit] x4, POLD3 x4 [PDB; PDB:3e0j]
2. DNA polymerase delta complex: POLD1, [this subunit] [Compleat; PMID 9677406]
3. DNA polymerase delta: POLD1, [this subunit], POLD3, POLD4 [Compleat, ComplexPortal, KEGG-MEDICUS, PDB, SIGNOR, SPIKE; PMID 10219083, 20334433, 14755292, 31449058; PDB:3E0J, PDB:9ekb]

Subunit: POLD2